# CHRNA2+CHRNB3
Organism: Homo sapiens
Identifier: complex of Q05901_Q15822

Regulation collected from pathway and interaction resources:
1. Signalling regulators without a cited paper, each acts on CHRNA2+CHRNB3: CHAT [CellPhoneDB]

Intercellular roles and location: cell surface, extracellular, ion channel, plasma membrane, receptor, transmembrane, transporter